SOX13: innate immunity interactions
Curated in InnateDB. Organism: Homo sapiens.

- CTBP2 physically associates with SOX13 (physical association). coimmunoprecipitation, epithelial cell, embryonic kidney cell line, PMID 21988832